# Signaling by Prolactin
Organism: Homo sapiens
Source: CellPhoneDB v5

Ligand -> receptor pairs (+ joins subunits):
- PRL -> PRLR (ligand-receptor; PMID 12580759)
- PRLH -> PRLHR (ligand-receptor)

Ligand-side genes: PRL (Prolactin); PRLH (Prolactin-releasing peptide)
Receptor genes: PRLHR (Prolactin-releasing peptide receptor); PRLR (Prolactin receptor)